EC 1.14.19.35: sn-2 acyl-lipid omega-3 desaturase (ferredoxin) (BRENDA) (part 2 of 2)

Protein in Zea mays: FAD8 (O24626) (gene fad7; FAD8 (O24626): gene FAD8) [Nishiuchi 1998]; FAD7 (O23824), FAD8 (O24626) (FAD7 (O23824): gene fad7; FAD8 (O24626): gene FAD8) [Berberich 1998]
Expression in Zea mays: up-regulated (salt stress induces the enzyme FAD7 in roots) [Nishiuchi 1998]; up-regulated (salt stress induces the enzyme FAD8 in roots, the enzyme is induced in leaves by low temperature below 20°C) [Nishiuchi 1998]; up-regulated (high-salt treatment induces the accumulation of the ZmFAD7 transcript in roots but drought and abscisic acid have no effect on its expression. Cycloheximide induces the accumulation of the ZmFAD7 transcript in roots) [Berberich 1998]; up-regulated (high-salt treatment induces the accumulation of the ZmFAD8 transcript in roots but drought and abscisic acid have no effect on its expression) [Berberich 1998]
Localisation in Zea mays: chloroplast [Berberich 1998]
Source tissue in Zea mays: leaf [Nishiuchi 1998]; tissue-specific expression [Nishiuchi 1998]; root [Nishiuchi 1998]; leaf (gene fad7 is expressed in leaves, but not in roots at normal temperature- and low temperature-growth conditions) [Berberich 1998]; leaf (gene fad8 is expressed in leaves, but not in roots at normal temperature- and low temperature-growth conditions) [Berberich 1998]; the overall level of ZmFAD7 transcript is increased after exposure to 5°C but not above 10°C. ZmFAD7 is dominantly expressed at 25°C, moderate expression at 15°C, no expression at 5°C [Berberich 1998]; the overall level of ZmFAD8 transcript is increased after exposure to 5°C but not above 10°C. ZmFAD8 is dominantly expressed at 5°C, moderate expression at 15°C, no expression at 25°C [Berberich 1998]; root (induction at high salt condition) [Berberich 1998]
Cloning in Zea mays: gene fad7, construction of cDNA and genomic DNA libraries, and screening using Arabidopsis thaliana gene fad7 as template, the genomic clone has 8 exons, DNA and amino acid sequence determination and analysis, genomic organization, phylogenetic analysis [Berberich 1998]; gene fad8, construction of cDNA and genomic DNA libraries, and screening using Arabidopsis thaliana gene fad7 as template, the genomic clone has 7 exons, DNA and amino acid sequence determination and analysis, genomic organization, phylogenetic analysis [Berberich 1998]
Names used in Zea mays: FAD7 [Nishiuchi 1998, Berberich 1998]; FAD8 [Nishiuchi 1998, Berberich 1998]; omega-3 fatty acid desaturase [Nishiuchi 1998, Berberich 1998]

Protein in Perilla frutescens var. frutescens: A0A190ZLB9 (cv. Dayudeulkkae; A0A190ZLB9: FAD7-2; cv. Dayudeulkkae) [Lee 2016]
Localisation in Perilla frutescens var. frutescens: chloroplast envelope [Lee 2016]; membrane [Lee 2016]
Source tissue in Perilla frutescens var. frutescens: flower [Lee 2016]; leaf [Lee 2016]; FAD7-1 is normally expressed in tissues apart from roots and developing seeds. PfrFAD7-1 and PfrFAD7-2 genes are expressed at low levels during all stages of developing seeds as compared with expression levels in leaves [Lee 2016]; FAD7-2 is highly expressed in leaves and roots. PfrFAD7-1 and PfrFAD7-2 genes are expressed at low levels during all stages of developing seeds as compared with expression levels in leaves [Lee 2016]; root [Lee 2016]; seed (developing) [Lee 2016]; stem [Lee 2016]
Cloning in Perilla frutescens var. frutescens: gene fad7, two splicing variants fad7-1 and fad7-2, DNA and amino acid sequence determination and analysis, single gene, transcriptome analysis, sequence comparisons of fad genes, phylogenetic analysis, quantitative real-time and RT-PCR expression analysis, recombinant expression in Saccharomyces cerevisiae strain INVSc1, where pYES2-PfrFAD7-1 transformants produce 18:3 when supplemented with 18:2 [Lee 2016]; gene fad7, two splicing variants fad7-1 and fad7-2, DNA and amino acid sequence determination and analysis, single gene, transcriptome analysis, sequence comparisons of fad genes, phylogenetic analysis, quantitative real-time and RT-PCR expression analysis, recombinant expression in Saccharomyces cerevisiae strain INVSc1, where pYES2-PfrFAD7-2 transformants produce 18:3 when supplemented with 18:2 [Lee 2016]
Names used in Perilla frutescens var. frutescens: FAD7 [Lee 2016]; FAD7-1 [Lee 2016]; FAD7-2 [Lee 2016]; omega-3 fatty acid desaturase [Lee 2016]; PfrFAD7-1 [Lee 2016]; PfrFAD7-2 [Lee 2016]

Protein in Chlamydomonas reinhardtii: CHLRE_01g038600v5 (A8HMC4) (gene fad7) [Lim 2015]
Function in Chlamydomonas reinhardtii: malfunction (the omega-3 fatty acids hexadecatrienoic acid (C16:3n3), hexadecatetraenoic acid (C16:4),and alpha-linolenic acid (C18:3n3) are not detected in the CC-620 strain, phenotype and fatty acid composition of the omega-3 fatty acid deficiency in strain CC-620 due to the missense mutation detected in gene CrFAD7, complementation by the wild-type enzyme, overview) [Lim 2015]; physiological function (Thr residue located in the fourth transmembrane domain of fatty acid desaturase 7 (FAD7) that is essential for the biosynthesis of omega-3 fatty acids in Chlamydomonas reinhardtii, Thr286 is essential for the maintaining the catalytic structure of the enzyme) [Lim 2015]
Localisation in Chlamydomonas reinhardtii: membrane [Lim 2015]
Post-translational modification in Chlamydomonas reinhardtii: phosphoprotein (the phosphorylation target site is Thr286) [Lim 2015]
Variants in Chlamydomonas reinhardtii: mutation of Thr286 may directly affect the structure of the transmembrane domain of the enzyme [Lim 2015]; T286C (site-directed mutagenesis, omega3-fatty acid deficiency mutant) [Lim 2015]; T286G (site-directed mutagenesis, omega3-fatty acid deficiency mutant) [Lim 2015]; T286H (site-directed mutagenesis, omega3-fatty acid deficiency mutant) [Lim 2015]; T286N (naturally occuring mutation causing omega3-fatty acid deficiency in strain CC-620, that can be recovered by overexpression of the wild-type enzyme from strain CC-125) [Lim 2015]; T286S (site-directed mutagenesis, the mutant shows partially reduced enzyme activity) [Lim 2015]; T286Y (site-directed mutagenesis, omega3-fatty acid deficiency mutant) [Lim 2015]
Cloning in Chlamydomonas reinhardtii: gene FAD7, DNA and amino acid sequence determination and analysis, genotyping, expression of T286 enzyme mutants [Lim 2015]
Names used in Chlamydomonas reinhardtii: FAD7 [Lim 2015]; fatty acid desaturase 7 [Lim 2015]

Protein in Portulaca oleracea: FAD7 (A8DTI8), FAD8 (C6ZGG8) (FAD7 (A8DTI8): gene fad7; FAD8 (C6ZGG8): gene FAD8) [Teixeira 2010]
Natural substrates and products in Portulaca oleracea: a linoleoyl-[glycerolipid] + 2 reduced ferredoxin [iron-sulfur] cluster + O2 + 2 H+ -> an alpha-linolenoyl-[glycerolipid] + 2 oxidized ferredoxin [iron-sulfur] cluster + 2 H2O [Teixeira 2010]
Cofactors in Portulaca oleracea: Ferredoxin [Teixeira 2010]
Function in Portulaca oleracea: evolution (three histidine clusters characteristic of fatty acid desaturases, a putative chloroplast transit peptide in the N-terminal, and three putative transmembrane domains are identified in the enzyme sequence) [Teixeira 2010]
Expression in Portulaca oleracea: up-regulated (FAD7 is up-regulated by wounding but not by low temperature. Total fatty acid and linolenic acid content are higher both, in wounded and intact leaves of plants exposed to low temperature) [Teixeira 2010]; up-regulated (FAD8 is up-regulated by cold stress but not by wounding. Total fatty acid and linolenic acid content are higher both, in wounded and intact leaves of plants exposed to low temperature) [Teixeira 2010]
Localisation in Portulaca oleracea: chloroplast membrane [Teixeira 2010]; ubiquitous expression, tissue-specific levels [Teixeira 2010]
Source tissue in Portulaca oleracea: leaf [Teixeira 2010]
Subunits in Portulaca oleracea: three histidine clusters characteristic of fatty acid desaturases, a putative chloroplast transit peptide in the N-terminal, and three putative transmembrane domains are identified in the enzyme sequence [Teixeira 2010]
Cloning in Portulaca oleracea: gene fad7, DNA and amino acid sequence determination and analysis [Teixeira 2010]; gene fad8, DNA and amino acid sequence determination and analysis [Teixeira 2010]
Names used in Portulaca oleracea: FAD7 [Teixeira 2010]; FAD8 [Teixeira 2010]; omega-3 fatty acid desaturase [Teixeira 2010]

Protein in Sesamum indicum: FAD7 (P48620) [Bhunia 2016]
Natural substrates and products in Sesamum indicum: alpha-linoleoyl-[glycerolipid] + 2 reduced ferredoxin [iron-sulfur] cluster + O2 + 2 H+ -> alpha-linolenoyl-[glycerolipid] + 2 oxidized ferredoxin [iron-sulfur] cluster + 2 H2O [Bhunia 2016]
Substrates and products in Sesamum indicum: FAD7 utilizes ferredoxin as the intermediate electron donor to act upon fatty acids esterified to galactolipids, sulfolipid, and phosphatidylglycerol [Bhunia 2016]
Cofactors in Sesamum indicum: Ferredoxin (FAD7 utilizes ferredoxin as the intermediate electron donor to act upon fatty acids esterified to galactolipids, sulfolipid, and phosphatidylglycerol) [Bhunia 2016]
Localisation in Sesamum indicum: chloroplast (at the inner membrane of the chloroplast envelope, the gene possesses a chloroplast targeting signal sequence) [Bhunia 2016]; chloroplast envelope [Bhunia 2016]; thylakoid membrane [Bhunia 2016]
Source tissue in Sesamum indicum: leaf (young) [Bhunia 2016]
Variants in Sesamum indicum: the predicted N-terminal plastidial signal peptide of fad7 gene is replaced by an endoplasmic reticulum signal peptide and an endoplasmic reticulum retention signal is placed at the C-terminal, enhancement of alpha-linolenic acid content in transgenic tobacco seeds by targeting the plastidial omega-3 fatty acid desaturase (fad7) gene from Sesamum indicum to the endoplasmic reticulum [Bhunia 2016]
Cloning in Sesamum indicum: gene fad7, sequence comparisons, recombinant functional expression in Nicotiana tabacum cv. Jayanti seeds and leaves targeted to the endoplasmic reticulum, using the Agrobacterium tumefaciens strain EHA105 transfection method and the binary vector pCAMBIA1300 with CaMV35S promoter, quantitative real-time PCR expression analysis [Bhunia 2016]
Application in Sesamum indicum: nutrition (potential of the engineered plastidial omega-3 desaturase from sesame to influence the profile of alpha-linolenic acid in transgenic tobacco plant by shifting the carbon flux from linoleic acid, the enzyme can be used in suitable genetic engineering strategy to increase the alpha-linolenic acid content in sesame and other vegetable oils) [Bhunia 2016]
Names used in Sesamum indicum: FAD7 [Bhunia 2016]; fatty acid desaturase-7 [Bhunia 2016]; plastidial omega-3 fatty acid desaturase [Bhunia 2016]; Sefad7 [Bhunia 2016]

Protein in Oryza sativa Japonica Group: Os07g0693800 (Q84NP3) [Tovuu 2016]
Natural substrates and products in Oryza sativa Japonica Group: alpha-linoleoyl-[glycerolipid] + 2 reduced ferredoxin [iron-sulfur] cluster + O2 + 2 H+ -> alpha-linolenoyl-[glycerolipid] + 2 oxidized ferredoxin [iron-sulfur] cluster + 2 H2O [Tovuu 2016]
Function in Oryza sativa Japonica Group: malfunction (osfad8 knockout mutant plants exhibit significant alterations in fatty acid unsaturation for all four investigated plastidic lipid classes. During a 5-day acclimation period at 4°C, further changes in fatty acid unsaturation in both wild-type and mutant plants vary according to the type of lipid. The fluidity of the thylakoid membrane are altered significantly by both FAD8 mutation and cold acclimation, suggesting that factors other than FAD8 are involved in C18 fatty acid unsaturation and fluctuations in membrane fluidity. Similarly, significant changes are noted for both the mutant and wild-type samples in terms of their fatty acid compositions as well as activities related to photosystem (PS) I, PSII, and photoprotection. This includes the development of non-photochemical quenching and increased zeaxanthin accumulation. Despite the relatively small changes in fatty acid composition during cold acclimation, cold-inducible FAD8 knock-out mutants display strong differences in photoprotective activities and a further drop in membrane fluidity. The mutants are more sensitive than wild-type to short-term low-temperature stress that results in increased production of reactive oxygen species after 5 days of chilling. The levels of 18:3 are reduced by 20% in the fad8 knockout mutant compared to wild-type, while the levels of 18:2 are increased 2fold. Phenotype, overview) [Tovuu 2016]; fatty acids contents (mol%) in leaves from wild-type rice and osfad8 mutant lines at 4°C and 28°C, overview. Membrane fluidity of rice plants is altered with altered fatty acid compositions [Tovuu 2016]
Expression in Oryza sativa Japonica Group: up-regulated (in wild-type plants cold-acclimated at 4°C, the transcript levels of OsFAD8 increase significantly, and the expression levels increase in comparison to those of wild-type and of genes OsFAD7 and OsFAD3. OsFAD8 is a cold-inducible gene) [Tovuu 2016]
Localisation in Oryza sativa Japonica Group: chloroplast membrane [Tovuu 2016]
Source tissue in Oryza sativa Japonica Group: leaf [Tovuu 2016]
Variants in Oryza sativa Japonica Group: generation of knockout mutants of gene OsFAD8, fatty acids contents (mol%) in leaves from wild-type rice and osfad8 mutant lines at 4°C and 28°C, overview [Tovuu 2016]
Cloning in Oryza sativa Japonica Group: gene OsFAD8, located on chromosome 7, DNA and amino acid sequence determination and analysis [Tovuu 2016]
Names used in Oryza sativa Japonica Group: FAD8 [Tovuu 2016]; omega-3 FA desaturase [Tovuu 2016]; omega-3 fatty acid desaturase [Tovuu 2016]; OsFAD8 [Tovuu 2016]

Protein in Solanum lycopersicum: Q7X7I9 (cvs. Gerry (cold sensitive) and T47657 (moderately cold tolerant), gene fad7) [Karabudak 2014]
Natural substrates and products in Solanum lycopersicum: a (7Z,10Z)-hexadeca-7,10-dienoyl-[glycerolipid] + 2 reduced ferredoxin [iron-sulfur] cluster + O2 + 2 H+ -> a (7Z,10Z,13Z)-hexadeca-7,10,13-trienoyl-[glycerolipid] + 2 oxidized ferredoxin [iron-sulfur] cluster + 2 H2O [Karabudak 2014]; a linoleoyl-[glycerolipid] + 2 reduced ferredoxin [iron-sulfur] cluster + O2 + 2 H+ -> an alpha-linolenoyl-[glycerolipid] + 2 oxidized ferredoxin [iron-sulfur] cluster + 2 H2O [Karabudak 2014]
Inhibitors (-) in Solanum lycopersicum: effect of cold stress treatment on cold sensitive and cold tolerant plants presence or absence of glycine betaine, detailed overview [Karabudak 2014]
Function in Solanum lycopersicum: metabolism (glycine betaine protects tomato plants at low temperature by inducing fatty acid desaturase7 and lipoxygenase gene expression, providing protection against cold stress in tomato plants which might be related to the desaturation process of lipids leading to increased membrane stability and/or induction of other genes related to stress defense mechanisms via octadecanoid pathway or lipid peroxidation products) [Karabudak 2014]; physiological function (fatty acid desaturases catalyze the introduction of double bonds into the aliphatic tails of fatty acids which affects plant responses against a variety of stresses via the enhancement of membrane fluidity) [Karabudak 2014]
Expression in Solanum lycopersicum: up-regulated (glycine betaine induces the enzyme expression in tomato plants at low temperature) [Karabudak 2014]
Localisation in Solanum lycopersicum: membrane [Karabudak 2014]
Cloning in Solanum lycopersicum: gene fad7, gene expression profiles, overview. The FAD7 gene expression is differentially regulated in tomato varieties Gerry and T47657 under the effect of cold stress in the short and long term [Karabudak 2014]
Names used in Solanum lycopersicum: FAD7 [Karabudak 2014]; fatty acid desaturase 7 [Karabudak 2014]; fatty acid desaturase7 [Karabudak 2014]

Protein in Glycine max: FAD7 (C4MH52) [Andreu 2007]
Localisation in Glycine max: immunohistochemic localization analysis, overview [Andreu 2007]; thylakoid membrane [Andreu 2007]
Source tissue in Glycine max: cell suspension culture [Andreu 2007]; leaf [Andreu 2007]; root [Andreu 2007]
Subunits in Glycine max: x * 39000, SDS-PAGE [Andreu 2007]
Molecular weight in Glycine max: 39000 Da (x * 39000, SDS-PAGE) [Andreu 2007]
Purification in Glycine max: preparation of chloroplasts [Andreu 2007]
Names used in Glycine max: GmFAD7 [Andreu 2007]; omega3 fatty acid desaturase [Andreu 2007]

Protein in Nicotiana tabacum: gene fad7 [Nishiuchi 1998]
Expression in Nicotiana tabacum: up-regulated (the enzyme is induced by wounding in leaves, stems and roots, jasmonic acid induces the enzyme in roots) [Nishiuchi 1998]
Source tissue in Nicotiana tabacum: leaf [Nishiuchi 1998]; tissue-specific expression [Nishiuchi 1998]; root [Nishiuchi 1998]; stem [Nishiuchi 1998]
Names used in Nicotiana tabacum: FAD7 [Nishiuchi 1998]; omega-3 fatty acid desaturase [Nishiuchi 1998]

Protein in Arabidopsis thaliana Col-0: FAD7 (P46310), FAD8 (P48622) (FAD7 (P46310): gene fad7; FAD8 (P48622): gene FAD8) [Matsuda 2005, Roman 2015a, Gibson 1994]; FAD7 (P46310) (gene fad7) [Kusumi 1998, Nishiuchi 1997, Kodama 1994, Horiguchi 1996]; FAD8 (P48622) (gene FAD8) [Zhang 2005]; FAD7 (P46310) [Roman 2015b]
Natural substrates and products in Arabidopsis thaliana Col-0: a (7Z,10Z)-hexadeca-7,10-dienoyl-[glycerolipid] + 2 reduced ferredoxin [iron-sulfur] cluster + O2 + 2 H+ -> a (7Z,10Z,13Z)-hexadeca-7,10,13-trienoyl-[glycerolipid] + 2 oxidized ferredoxin [iron-sulfur] cluster + 2 H2O [Roman 2015a]; a linoleoyl-[glycerolipid] + 2 reduced ferredoxin [iron-sulfur] cluster + O2 + 2 H+ -> an alpha-linolenoyl-[glycerolipid] + 2 oxidized ferredoxin [iron-sulfur] cluster + 2 H2O [Roman 2015a, Horiguchi 1996]; enzyme FAD8 has a higher selectivity for 18:2 acyl-lipid substrates and a higher preference for lipids other than galactolipids, particularly phosphatidylglycerol, at any of the temperatures studied [Roman 2015a]

Protein in Petroselinum crispum: gene fad7 [Nishiuchi 1998]
Expression in Petroselinum crispum: up-regulated (gene fad7 is rapidly induced in elicitor-treated cell culture leading to an accumulation of mRNA in leaves and as well in fungal infection sites in leaf buds, pathogen invasion induces the enzyme) [Nishiuchi 1998]
Source tissue in Petroselinum crispum: cell culture [Nishiuchi 1998]; leaf [Nishiuchi 1998]; tissue-specific expression [Nishiuchi 1998]
Names used in Petroselinum crispum: FAD7 [Nishiuchi 1998]; omega-3 fatty acid desaturase [Nishiuchi 1998]

Protein in Solanum tuberosum: gene fad7 [Nishiuchi 1998]
Expression in Solanum tuberosum: up-regulated (the enzyme is significantly induced by wounding in tubers) [Nishiuchi 1998]
Source tissue in Solanum tuberosum: tissue-specific expression [Nishiuchi 1998]; tuber [Nishiuchi 1998]
Names used in Solanum tuberosum: FAD7 [Nishiuchi 1998]; omega-3 fatty acid desaturase [Nishiuchi 1998]

Protein in Sesamum indicum Var-9: FAD7 (P48620) [Bhunia 2016]
Natural substrates and products in Sesamum indicum Var-9: alpha-linoleoyl-[glycerolipid] + 2 reduced ferredoxin [iron-sulfur] cluster + O2 + 2 H+ -> alpha-linolenoyl-[glycerolipid] + 2 oxidized ferredoxin [iron-sulfur] cluster + 2 H2O [Bhunia 2016]
Substrates and products in Sesamum indicum Var-9: FAD7 utilizes ferredoxin as the intermediate electron donor to act upon fatty acids esterified to galactolipids, sulfolipid, and phosphatidylglycerol [Bhunia 2016]

Protein in Zea mays HoneyBantum: FAD7 (O23824), FAD8 (O24626) (FAD7 (O23824): gene fad7; FAD8 (O24626): gene FAD8) [Berberich 1998]

References:
[Lim 2015] Lim, J.M.; Vikramathithan, J.; Hwangbo, K.; Ahn, J.W.; Park, Y.I.; Choi, D.W.; Jeong, W.J. Threonine 286 of fatty acid desaturase 7 is essential for ?-3 fatty acid desaturation in the green microalga Chlamydomonas reinhardtii (2015), Front. Microbiol., 6, 66.
[Teixeira 2010] Teixeira, M.; Carvalho, I.; Brodelius, M. omega-3 Fatty acid desaturase genes isolated from purslane (Portulaca oleracea L.): Expression in different tissues and response to cold and wound stress (2010), J. Agric. Food Chem., 58, 1870-1877.
[Matsuda 2005] Matsuda, O.; Sakamoto, H.; Hashimoto, T.; Iba, K. A temperature-sensitive mechanism that regulates post-translational stability of a plastidial omega-3 fatty acid desaturase (FAD8) in Arabidopsis leaf tissues (2005), J. Biol. Chem., 280, 3597-3604.
[Nishiuchi 1998] Nishiuchi, T.; Iba, K. Roles of plastid omega-3 fatty acid desaturases in defense response of higher plants (1998), J. Plant Res., 111, 481-486.
[Kusumi 1998] Kusumi, J.; Iba, K. Characterization of a nonsense mutation in FAD7, the gene which encodes DELTA-3 desaturase in Arabidopsis thaliana (1998), J. Plant Res., 111, 87-91.
[Karabudak 2014] Karabudak, T.; Bor, M.; Oezdemir, F.; Tuerkan, I. Glycine betaine protects tomato (Solanum lycopersicum) plants at low temperature by inducing fatty acid desaturase7 and lipoxygenase gene expression (2014), Mol. Biol. Rep., 41, 1401-1410.
[Roman 2015a] Roman, A.; Hernandez, M.L.; Soria-Garcia, A.; Lopez-Gomollon, S.; Lagunas, B.; Picorel, R.; Martinez-Rivas, J.M.; Alfonso, M. Non-redundant contribution of the plastidial FAD8 omega-3 desaturase to glycerolipid unsaturation at different temperatures in Arabidopsis (2015), Mol. Plant, 8, 1599-1611.
[Nishiuchi 1997] Nishiuchi, T.; Hamada, T.; Kodama, H.; Iba, K. Wounding changes the spatial expression pattern of the arabidopsis plastid omega-3 fatty acid desaturase gene (FAD7) through different signal transduction pathways (1997), Plant Cell, 9, 1701-1712.
[Zhang 2005] Zhang, M.; Barg, R.; Yin, M.; Gueta-Dahan, Y.; Leikin-Frenkel, A.; Salts, Y.; Shabtai, S.; Ben-Hayyim, G. Modulated fatty acid desaturation via overexpression of two distinct omega-3 desaturases differentially alters tolerance to various abiotic stresses in transgenic tobacco cells and plants (2005), Plant J., 44, 361-371.
[Berberich 1998] Berberich, T.; Harada, M.; Sugawara, K.; Kodama, H.; Iba, K.; Kusano, T. Two maize genes encoding omega-3 fatty acid desaturase and their differential expression to temperature (1998), Plant Mol. Biol., 36, 297-306.
[Kodama 1994] Kodama, H.; Hamada, T.; Horiguchi, G.; Nishimura, M.; Iba, K. Genetic enhancement of cold tolerance by expression of a gene for chloroplast omega-3 fatty acid desaturase in transgenic tobacco (1994), Plant Physiol., 105, 601-605.
[Gibson 1994] Gibson, S.; Arondel, V.; Iba, K.; Somerville, C. Cloning of a temperature-regulated gene encoding a chloroplast omega-3 desaturase from Arabidopsis thaliana (1994), Plant Physiol., 106, 1615-1621.
[Andreu 2007] Andreu, V.; Collados, R.; Testillano, P.S.; Risueno, M.d.e.l..C.; Picorel, R.; Alfonso, M. In situ molecular identification of the plastid omega3 fatty acid desaturase FAD7 from soybean: evidence of thylakoid membrane localization (2007), Plant Physiol., 145, 1336-1344.
[Horiguchi 1996] Horiguchi, G.; Kodama, H.; Nishimura, M.; Iba, K. Role of omega-3 fatty acid desaturases in the regulation of the level of trienoic fatty acids during leaf cell maturation (1996), Planta, 199, 439-442.
[Roman 2015b] Roman, A.; Hernandez, M.L.; Soria-Garcia, A.; Lopez-Gomollon, S.; Lagunas, B.; Picorel, R.; Martinez-Rivas, J.M.; Alfonso, M. Non-redundant contribution of the plastidial FAD8 omega-3 desaturase to glycerolipid unsaturation at different temperatures in Arabidopsis (2015), Mol. Plant, 8, 1599-1611 .
[Bhunia 2016] Bhunia, R.K.; Chakraborty, A.; Kaur, R.; Maiti, M.K.; Sen, S.K. Enhancement of alpha-linolenic acid content in transgenic tobacco seeds by targeting a plastidial omega-3 fatty acid desaturase (fad7) gene of Sesamum indicum to ER (2016), Plant Cell Rep., 35, 213-226 .
[Lee 2016] Lee, K.R.; Lee, Y.; Kim, E.H.; Lee, S.B.; Roh, K.H.; Kim, J.B.; Kang, H.C.; Kim, H.U. Functional identification of oleate 12-desaturase and omega-3 fatty acid desaturase genes from Perilla frutescens var. frutescens (2016), Plant Cell Rep., 35, 2523-2537 .
[Tovuu 2016] Tovuu, A.; Zulfugarov, I.S.; Wu, G.; Kang, I.S.; Kim, C.; Moon, B.Y.; An, G.; Lee, C.H. Rice mutants deficient in omega-3 fatty acid desaturase (FAD8) fail to acclimate to cold temperatures (2016), Plant Physiol. Biochem., 109, 525-535 .